MNXR203147: reaction in the MetaNetX namespace

Reaction: citrate (MNXM1107752) + cyclo(L-arginyl-(Z)-dehydro-4-O-homoseryl-tyrosyl) (MNXM1411629) + ATP (MNXM3) = diphosphate (MNXM11) + NK13650 B (MNXM1411630) + H(+) (MNXM1) + AMP (MNXM728294)
Mass and charge balanced.

The same reaction in each source database:
- Rhea 80255: cyclo(L-arginyl-(Z)-dehydro-4-O-homoseryl-tyrosyl) + citrate + ATP = NK13650 B + AMP + diphosphate + H(+)
